MNXR205634: reaction in the MetaNetX namespace

Reaction: 4-Hydroxy-1-(3-pyridinyl)-1-butanone (MNXM10188) = 4-oxo-4-(pyridin-3-yl)butanoate (MNXM97045) + H2O (WATER)
Not balanced or not checked.
Compounds:
- 4-Hydroxy-1-(3-pyridinyl)-1-butanone (MNXM10188; chebi:82563), C9H11NO2, charge 0, SMILES O=C(CCCO)C1=CN=CC=C1
- 4-oxo-4-(pyridin-3-yl)butanoate (MNXM97045; chebi:66942), C9H8NO3, charge -1, SMILES O=C([O-])CCC(=O)C1=CN=CC=C1
- H2O (WATER; mnx:WATER), H2O, charge 0, SMILES [H]O[H]

The same reaction in each source database:
- VMH HMR_7070: 4-Hydroxy-1-(3-Pyridinyl)-1-Butanone => Water + 3-Succinoylpyridine
